MNXR164910: phospholipase A2

Reaction: N-acyl-sn-glycero-3-phosphoethanolamine + a fatty acid = an N-acyl-1-lysophosphatidylethanolamine + H2O
Not balanced or not checked.
Compounds:
- N-acyl-sn-glycero-3-phosphoethanolamine (MNXM147190; chebi:85225), C6H12NO7P*, charge -1, SMILES [*]C(=O)NCCOP(=O)([O-])OC[C@H](O)CO
- a fatty acid (MNXM739618; metacycM:Fatty-Acids), CO2*, charge -1, SMILES [*]C(=O)[O-]
- an N-acyl-1-lysophosphatidylethanolamine (MNXM743945; metacycM:N-Acyl-1-lyso-PE), C7H11NO8P*2, charge -1, SMILES [*]C(=O)NCCOP(=O)([O-])OC[C@@H](CO)OC([*])=O
- H2O (WATER; mnx:WATER), H2O, charge 0, SMILES [H]O[H]
EC numbers: 3.1.1.4 (phospholipase A2)

The same reaction in each source database:
- MetaCyc RXN-20562: an N-acyl-1-lysophosphatidylethanolamine + H2O => an sn-glycero-3-phospho-N-(acyl)ethanolamine + a fatty acid + H+
